Text mining of the figure suggests these Homo sapiens genes: HSD17B3, AKR1C3, HSD17B2, HSD3B1, SRD5A1, AKR1C2, HSD17B6, AKR1C1, UGT2B15, CYP7B1

Caption: C21 precursors (pregnenolone and progesterone) are converted to C19 adrenal androgens, such as dihydroepiandrosterone (DHEA) and androstenedione (A-dione) by the sequential hydroxylase and lyase activities of CYP17A1. Circulating adrenal androgens enter the prostate and can be converted to testosterone or androstanedione by a series of reactions involving the activity of HSD3B (3β-hydroxysteroid dehydrogenase), HSD17B (17β-hydroxysteroid dehydrogenase), and AKR1C (aldo-keto reductase) enzymes. Testosterone or androstanedione is then converted to the potent androgen DHT by the activity of SRD5A (steroid 5α-reductase). DHT is reduced by AKR1C2 and AKR1C1 to 5α-androstane-3α, 17β-diol (3α-diol) and 5α-androstane-3β, 17β-diol (3β-diol), respectively. 3α-diol is conjugated by UDP-glucronosyltransferases (UGT) enzymes such as UGT2B15 and UGT2B17 to 3α-diol glucuronide (3α-diol G). 3β-diol is hydroxylated by cytochrome P450-7B1 (CYP7B1) to triol.
Paper: Androgen deprivation promotes intratumoral synthesis of dihydrotestosterone from androgen metabolites in prostate cancer. Fumio Ishizaki, et al. Sci Rep. 2013;3:1528. PMC3607121, F1
Pathway figure: Androgen deprivation promotes intratumoral synthesis of dihydrotestosterone from androgen metabolites in prostate cancer
